retinol acetate
Mus musculus, Comparative Toxicogenomics Database, MeSH C009166

Retinol acetate results in increased expression of mRNA:
- Acvr2b, Apoe, Bcar1, Bmp4, Bmp7, Calm1, Cbl, Ccnb2, Ccnd1, Ccne1, Cdx2, Cks2, Crk, Csnk2a1, Ctsb, Ctsd, Dcn, Dlx3, Dnajc3, E2f3, Ei24, Eng, Ets2, Eya2, Fgfr3, Foxg1, Frzb, Fxn, Fzd3, Fzd6, Gadd45a, Gapdh, Hes1, Hprt1, Hspa4l, Hsph1, Id3, Jund, Kif1b, Kl, Lama5, Laptm4a, Lifr, Ltbr, Map3k3, Mapk14, Mapkapk2, Met, Mmp2, Msx1, Msx2, Mycn, Myo1b, Nfkbia, Nid1, Notch1, Notch2, Pea15a, Phgdh, Pik3r1, Psen2, Ptpn13, Rad50, Rangap1, Ror1, Rxra, Satb1, Sdc1, Sim2, Smn1, Snai1, Snai2, Sqstm1, Tbx2, Timp3, Tyro3, Wnt11, Wnt7b, Ywhaz (PMID 16772331)
- Cyp4a10, Mgst1 (PMID 28123100)
- Cyp26a1 (PMID 16322074)
- PEPCK1 (PMID 31449830)

Retinol acetate results in decreased expression of mRNA:
- Cyp1a1, Cyp2b10, Cyp2c39, Fmo3 (PMID 28123100)
- Adipoq, Cd36 (PMID 31449830)

Retinol acetate results in increased expression of protein:
- Il4, Il5, Il6 (PMID 11444878)
- Rbp4 (PMID 31449830)

Interactions in context:
- NR1I3 protein affects the reaction [retinol acetate results in decreased expression of ADIPOQ mRNA] (PMID 31449830)
- NR1I3 protein affects the reaction [retinol acetate results in decreased expression of CD36 mRNA] (PMID 31449830)
- BMS453 inhibits the reaction [retinol acetate results in increased expression of CYP26A1 mRNA] (PMID 16322074)
- NR1I3 protein affects the reaction [[retinol acetate co-treated with 2,4,5,2',4',5'-hexachlorobiphenyl] results in increased expression of CYP26A1 mRNA] (PMID 31449830)
- NR1I3 protein affects the reaction [[retinol acetate co-treated with 2,4,5,2',4',5'-hexachlorobiphenyl] results in increased expression of CYP26A1 protein] (PMID 31449830)
- NR1I3 protein affects the reaction [retinol acetate results in increased expression of CYP26A1 mRNA] (PMID 31449830)
- [retinol acetate co-treated with 2,4,5,2',4',5'-hexachlorobiphenyl] results in increased expression of CYP26A1 mRNA (PMID 31449830)
- [retinol acetate co-treated with 2,4,5,2',4',5'-hexachlorobiphenyl] results in increased expression of CYP26A1 protein (PMID 31449830)
- [bisphenol A co-treated with retinol acetate] results in increased expression of CYP2B10 mRNA (PMID 28123100)
- [bisphenol A co-treated with retinol acetate] results in increased expression of CYP2C39 mRNA (PMID 28123100)
- [LRAT gene mutant form affects the susceptibility to [bisphenol A co-treated with retinol acetate]] which results in decreased expression of CYP2C39 mRNA (PMID 28123100)
- [LRAT gene mutant form affects the susceptibility to [bisphenol A co-treated with retinol acetate]] which results in increased expression of CYP2E1 mRNA (PMID 28123100)
- [bisphenol A co-treated with retinol acetate] results in increased expression of CYP4A10 mRNA (PMID 28123100)
- [LRAT gene mutant form affects the susceptibility to [bisphenol A co-treated with retinol acetate]] which results in increased expression of CYP4A10 mRNA (PMID 28123100)
- [bisphenol A co-treated with retinol acetate] results in decreased expression of FMO3 mRNA (PMID 28123100)
- IL5 protein affects the susceptibility to retinol acetate (PMID 11444878)
- IL5RA protein affects the susceptibility to retinol acetate (PMID 11444878)
- [LRAT gene mutant form affects the susceptibility to [bisphenol A co-treated with retinol acetate]] which results in increased expression of MGST1 mRNA (PMID 28123100)
- [LRAT gene mutant form affects the susceptibility to [bisphenol A co-treated with retinol acetate]] which results in increased expression of UGT1A1 mRNA (PMID 28123100)
- retinol acetate inhibits the reaction [LRAT gene mutant form results in decreased susceptibility to Thioacetamide] (PMID 24614237)
- NR1I3 protein affects the reaction [[retinol acetate co-treated with 2,4,5,2',4',5'-hexachlorobiphenyl] results in increased expression of PPARG mRNA] (PMID 31449830)
- [retinol acetate co-treated with 2,4,5,2',4',5'-hexachlorobiphenyl] results in increased expression of PPARG mRNA (PMID 31449830)
